Category: Endoplasmic reticulum;Nucleoli fibrillar center
Organism: Homo sapiens
Source: HPA subcellular, additional location

Members (3):
AKR1C2, AKR1C3, AKR1C4